Curated chemical-gene interactions, Comparative Toxicogenomics Database
Organism: Homo sapiens

The compound results in decreased expression of mRNA:
- NOS2 (PMID 20850672)

The compound results in decreased expression of protein:
- PTGS2 (PMID 20850672)

The compound results in increased expression of mRNA:
- SPARC (PMID 20850672)

Compound: capseal I (MeSH C571005)
